KEGG (Kanehisa & Goto, 2000) PI3K-Akt signaling pathway (map04151) is enriched for genes differentially expressed between lesion and healthy lung tissue in cattle challenged with BRDC pathogens
Tissue Tropism in Host Transcriptional Response to Members of the Bovine Respiratory Disease Complex. Susanta K. Behura, et al. Sci Rep. 2017;7:17938. PMC5738336, Figure 9

KEGG (Kanehisa & Goto, 2000) PI3K-Akt signaling pathway (map04151) is enriched for genes differentially expressed between lesion and healthy lung tissue in cattle challenged with BRDC pathogens. The genes shown in red are differentially expressed and up-regulated in lung lesions relative to healthy lung tissue.

Automatic matches of the figure's words to Homo sapiens gene names (unchecked): MTOR, EBP, EIF4B, TSC2, RAC1, BCR, SYK, CD19, RBL2, PTEN, BAD, ME1, RXRA, MDM2
